Protein: Grm5 (glutamate metabotropic receptor 5)
Species: Rattus norvegicus
Database: PhosphoSitePlus regulatory sites
Protein type: GPCR, family 3; Membrane protein, integral; Membrane protein, multi-pass; Receptor, GPCR
UniProt: P31424

Modified sites with a known effect (4):
- S839 phosphorylation: VRSAFTTsTVVRMHV | function: activity, induced | note: Phosphorylation increases calcium oscillations.  Not T840 as believed in a previous paper (mutation of T840D decreases the phosphorylation of S839 though). | PMID 15894802
- T840 phosphorylation: RSAFTTStVVRMHVG | function: receptor inactivation, altered; activity, inhibited | PMID 12681368; 14561742
- S901 phosphorylation: QHLWQRLsVHINKKE | function: receptor internalization, induced; protein degradation; molecular association, regulation; intracellular localization | process: endocytosis, induced | protein binding: Calmodulin (disrupted) | PMID 18715999; 23152621; 36087841
- S1158 phosphorylation: LVALTPPsPFRDSVD | domain GluR_Homer-bdg | process: neural plasticity | PMID 24769228
